Nitrogen metabolism in Synechocystis sp. (strain ATCC 27184 / PCC 6803 / Kazusa)

Class: Energy metabolism

Member: Ferredoxin-dependent glutamate synthase 1, gene gltB (sll1502), UniProt P55037, EC 1.4.7.1
  2 oxidized [2Fe-2S]-[ferredoxin] + 2 L-glutamate = L-glutamine + 2 reduced [2Fe-2S]-[ferredoxin] + 2-oxoglutarate + 2 H(+) [RHEA:12128]
  Cofactors: [3Fe-4S] cluster, FAD, FMN
Member: Ferredoxin-dependent glutamate synthase 2, gene gltS (sll1499), UniProt P55038, EC 1.4.7.1
  2 oxidized [2Fe-2S]-[ferredoxin] + 2 L-glutamate = L-glutamine + 2 reduced [2Fe-2S]-[ferredoxin] + 2-oxoglutarate + 2 H(+) [RHEA:12128]
  Cofactors: [3Fe-4S] cluster, FAD, FMN
